MNXR133016: reaction in the MetaNetX namespace

Reaction: (E)-2-methylpropanal oxime (MNXM1368666) = 2-methylpropanenitrile (MNXM8069) + H2O (WATER)
Mass and charge balanced.
Compounds:
- (E)-2-methylpropanal oxime (MNXM1368666; chebi:61143), C4H9NO, charge 0, SMILES CC(C)/C=N/O
- 2-methylpropanenitrile (MNXM8069; chebi:28638), C4H7N, charge 0, SMILES CC(C)C#N
- H2O (WATER; mnx:WATER), H2O, charge 0, SMILES [H]O[H]
EC numbers: 4.3.1

The same reaction in each source database:
- SABIO-RK 6872: Isobutyraldoxime = H2O + Isobutyronitrile
